Organism: Sulfurimonas denitrificans (strain ATCC 33889 / DSM 1251) (Thiomicrospira denitrificans (strain ATCC 33889 / DSM 1251))

Sub-pathway: biotin from 7,8-diaminononanoate
Step 2 of 2: Biotin synthase, gene bioB (Suden_0169), UniProt Q30U81, EC 2.8.1.6
  (4R,5S)-dethiobiotin + (sulfur carrier)-SH + 2 reduced [2Fe-2S]-[ferredoxin] + 2 S-adenosyl-L-methionine = (sulfur carrier)-H + biotin + 2 5'-deoxyadenosine + 2 L-methionine + 2 oxidized [2Fe-2S]-[ferredoxin] [RHEA:22060]
  Cofactors: [4Fe-4S] cluster, [2Fe-2S] cluster
  Function: Catalyzes the conversion of dethiobiotin (DTB) to biotin by the insertion of a sulfur atom into dethiobiotin via a radical-based mechanism.
  Evidence for the pathway: by sequence model

Pathway: biotin biosynthesis (cofactor biosynthesis) in Sulfurimonas denitrificans (strain ATCC 33889 / DSM 1251) (Thiomicrospira denitrificans (strain ATCC 33889 / DSM 1251)).
